MNXR165906: magnesium protoporphyrin IX methyltransferase

Reaction: S-adenosyl-L-homocysteine + Mg-protoporphyrin IX 13-monomethyl ester = S-adenosyl-L-methionine + Mg-protoporphyrin IX
Mass and charge balanced.
Compounds:
- S-adenosyl-L-homocysteine (MNXM1102167; chebi:57856), C14H20N6O5S, charge 0, SMILES NC1=NC=NC2=C1N=CN2[C@@H]1O[C@H](CSCC[C@H]([NH3+])C(=O)[O-])[C@@H](O)[C@H]1O
- Mg-protoporphyrin IX 13-monomethyl ester (MNXM741289; chebi:60491), C35H33MgN4O4, charge -1, SMILES C=CC1=C(C)C2=CC3=[N+]4C(=CC5=C(CCC(=O)OC)C(C)=C6C=C7C(C=C)=C(C)C8=[N+]7[Mg-2]4(N2C1=C8)N65)C(CCC(=O)[O-])=C3C
- S-adenosyl-L-methionine (MNXM1363767; chebi:59789), C15H23N6O5S, charge 1, SMILES C[S+](CC[C@H]([NH3+])C(=O)[O-])C[C@H]1O[C@@H](N2C=NC3=C2N=CN=C3N)[C@H](O)[C@@H]1O
- Mg-protoporphyrin IX (MNXM732751; chebi:60492), C34H30MgN4O4, charge -2, SMILES C=CC1=C(C)C2=CC3=C(C=C)C(C)=C4C=C5C(C)=C(CCC(=O)[O-])C6=[N+]5[Mg-2]5(N7C(=CC1=[N+]25)C(C)=C(CCC(=O)[O-])C7=C6)N43
EC numbers: 2.1.1.11 (magnesium protoporphyrin IX methyltransferase)

The same reaction in each source database:
- Rhea 17809: Mg-protoporphyrin IX + S-adenosyl-L-methionine = Mg-protoporphyrin IX 13-monomethyl ester + S-adenosyl-L-homocysteine
